Daucol
KEGG compound C09652

Properties
Formula: C15H26O2
Exact mass: 238.1933
Mol weight: 238.37

Classification
Phytochemical compounds > Terpenoids > Sesquiterpenoids (C15) > Others

Cross-references
CAS: 887-08-1
PubChem: 11842
KNApSAcK: C00003124
NIKKAJI: J9.855H
